The Aromatic Amphipathic Alpha-helical Peptide-Ion Channel (AAAP-IC) Family (TC 1.D.151)

Transporter Classification Database family. Class 1: Channels/Pores; subclass 1.D: Non-Ribosomally Synthesized Channels.

The Aromatic Amphipathic α-helical Peptide-Ion Channel (AAAP-IC) Family Aromatic interactions such as pi-pi and cation-pi interactions are present in membrane proteins and play important roles in both structure and function. The effects of aromatic residues (one or two tryptophan residues in different positions) on the structural stability and ion permeability of peptide-formed ion channels were designed (Shigedomi et al. 2021). Trp residues played roles in self-association of the peptides. Peptides with two Trps at each helix termini allowing intermolecular Trp-Trp interactions caused aggregation. In liposomes, Trp on the hydrophilic face of the peptide enhanced interaction with the lipid membrane to increase the amphipathic alpha-helical contents. Appropriate incorporation and positioning of Trp enabled peptides to form more stable channels. The ion channel forming capability of a series of these peptides showed that cation-pi interactions between Trp and Lys residues in adjacent transmembrane helices stabilized the channel structure (Shigedomi et al. 2021). α-helical amphiphilic peptides often have the ability to (1) translocate across phospholipid bilayers, (2) form transmembrane pores, or (3) act synergistically, i.e., to produce significantly more potent effects in a mixture than the individual components by themselves (Kabelka and Vácha 2021).